Organism: Arabidopsis thaliana
Source: AGRIS AtRegNet

Targets (2):
- MYB46 (AT5G12870), myb domain protein 46: direct, Taylor-Teeples et al. 2014, PMID 25533953
- REV (AT5G60690), Homeobox-leucine zipper family protein / lipid-binding START domain-containing protein: direct, Taylor-Teeples et al. 2014, PMID 25533953

Regulon: HSFA2 regulon
Regulator gene: AT2G26150, heat shock transcription factor A2
